Azaguanine
Mus musculus, Comparative Toxicogenomics Database, MeSH D001375

Effects on cell and tissue processes:
- Azaguanine promotes the reaction [INS protein results in increased establishment of protein localization to plasma membrane], in 3T3-L1 Cells (PMID 30591588)
- Azaguanine promotes the reaction [[INS protein results in increased establishment of protein localization to plasma membrane] which affects the localization of SLC2A4 protein], in 3T3-L1 Cells (PMID 30591588)
